Category: Protein kinase A subunits
Organism: Homo sapiens
Source: HGNC, mainclass

Members (7):
PRKACA, PRKACB, PRKACG, PRKAR1A, PRKAR1B, PRKAR2A, PRKAR2B